telomere length regulation protein
KEGG ortholog K11137
Symbol: TELO2, TEL2

Pathways:
Fanconi anemia pathway (map03460)
Lysosome (map04142)
mTOR signaling pathway (map04150)
Integrated stress response (ISR) signaling pathway (map04156)

Diseases:
You-Hoover-Fong syndrome (H01789)

Functional classification:
KEGG Orthology (KO) > Brite Hierarchies > Protein families: genetic information processing > DNA replication proteins
KEGG Orthology (KO) > Brite Hierarchies > Protein families: genetic information processing > Chromosome and associated proteins
KEGG Orthology (KO) > Brite Hierarchies > Protein families: genetic information processing > DNA repair and recombination proteins
DNA replication proteins > Eukaryotic type > DNA Replication Termination Factors > Other termination factors
Chromosome and associated proteins > Eukaryotic type > Chromatin remodeling factors > ASTRA complex
DNA repair and recombination proteins > Eukaryotic type > DSBR (double strand breaks repair) > FA (Fanconi anemia) pathway > Other FA pathway factors
DNA repair and recombination proteins > Eukaryotic type > Check point factors > Triple T complex

Genes in model organisms:
Homo sapiens (human): TELO2
Mus musculus (house mouse): Telo2
Caenorhabditis elegans (nematode): clk-2
Saccharomyces cerevisiae (budding yeast): TEL2
Arabidopsis thaliana (thale cress): EMB2423
Rattus norvegicus (rat): Telo2
Danio rerio (zebrafish): telo2
Schizosaccharomyces pombe (fission yeast): tel2
Oryza sativa japonica (Japanese rice): 9271042

References:
Shikata M et al. Tel2 is required for activation of the Mrc1-mediated replication checkpoint. J Biol Chem 282:5346-55 (2007) doi:10.1074/jbc.M607432200
Hurov KE et al. A genetic screen identifies the Triple T complex required for DNA damage signaling and ATM and ATR stability. Genes Dev 24:1939-50 (2010) doi:10.1101/gad.1934210
